25 reactions in ModelSEED biochemistry, ordered through shared intermediates.

1. rxn00213 | UTP:alpha-D-glucose-1-phosphate uridylyltransferase | UTP + H+ + Glucose-1-phosphate <=> PPi + UDP-glucose | EC 2.7.7.9; dG'0 0.7 +/- 0.4 kcal/mol (openTECR)
2. rxn06671 | R04377 | UDP-glucose + Glcbeta1->3acyl2Gro <=> UDP + H+ + Diglucosyl-diacylglycerol | EC 2.4.1.-, 2.4.1.315
3. rxn40856 | unnamed reaction | Diglucosyl-diacylglycerol [inside] <=> Diglucosyl-diacylglycerol [outside]
4. rxn43666 | unnamed reaction | Diglucosyl-diacylglycerol + L-1-PHOSPHATIDYL-GLYCEROL <=> 1,2-Diacyl-sn-glycerol + Gro-P-Glc2-DAG | EC 2.7.8.M3
5. rxn19470 | arachidonoyl-specific diacylglycerol kinase | ATP + 1,2-Diacyl-sn-glycerol <=> ADP + H+ + L-PHOSPHATIDATE | EC 2.7.1.107
6. rxn19270 | cytidine diphosphoglyceride pyrophosphorylase | CTP + H+ + L-PHOSPHATIDATE <=> PPi + CDPDIACYLGLYCEROL | EC 2.7.7.41
7. rxn20547 | 3-phosphatidyl-1'-glycerol-3'-phosphate synthase | Glycerol-3-phosphate + CDPDIACYLGLYCEROL <=> CMP + H+ + L-1-PHOSPHATIDYL-GLYCEROL-P | EC 2.7.8.5
8. rxn20526 | phosphatidylglycerol phosphatase | H2O + L-1-PHOSPHATIDYL-GLYCEROL-P <=> Phosphate + L-1-PHOSPHATIDYL-GLYCEROL | EC 3.1.3.27
9. rxn41430 | unnamed reaction | L-1-PHOSPHATIDYL-GLYCEROL + Gro-P-Glc2-DAG <=> 1,2-Diacyl-sn-glycerol | EC 2.7.8.M4
10. rxn19777 | UDPG pyrophosphorylase | UTP + H+ + Glucose-1-phosphate <=> PPi + UDP-GLUCOSE | EC 2.7.7.9; dG'0 0.7 +/- 0.4 kcal/mol (openTECR)
11. rxn20527 | RXN-13313.c | H2O + phosphatidylglycerophosphate (1-18:1(9Z), 2-16:1) => Phosphate + 1-18:1-2-16:0-phosphatidylglycerol | EC 3.1.3.27; dG'0 -2.9 +/- 0.3 kcal/mol (eQuilibrator)
12. rxn36659 | cytidine diphosphoglyceride pyrophosphorylase | CTP + H+ + distearoyl phosphatidate <=> PPi + CDP-1,2-dioctadecanoylglycerol | EC 2.7.7.41; dG'0 -3.0 +/- 0.5 kcal/mol (eQuilibrator)
13. rxn36951 | 3-phosphatidyl-1'-glycerol-3'-phosphate synthase | Glycerol-3-phosphate + CDP-1,2-dioctadecanoylglycerol <=> CMP + H+ + phosphatidylglycerophosphate (dioctadecanoyl, n-C18:0) | EC 2.7.8.5
14. rxn36936 | phosphatidylglycerol phosphatase | H2O + phosphatidylglycerophosphate (dioctadecanoyl, n-C18:0) => Phosphate + phosphatidylglycerol (dioctadecanoyl, n-C18:0) | EC 3.1.3.27; dG'0 -2.9 +/- 0.3 kcal/mol (eQuilibrator)
15. rxn36694 | arachidonoyl-specific diacylglycerol kinase | ATP + 1,2-dipalmitoylglycerol <=> ADP + H+ + dipalmitoyl phosphatidate | EC 2.7.1.107; dG'0 -2.6 +/- 0.4 kcal/mol (eQuilibrator)
16. rxn19272 | cytidine diphosphoglyceride pyrophosphorylase | CTP + H+ + dipalmitoyl phosphatidate <=> PPi + CDP-1,2-dipalmitoylglycerol | EC 2.7.7.41; dG'0 -3.0 +/- 0.5 kcal/mol (eQuilibrator)
17. rxn20553 | 3-phosphatidyl-1'-glycerol-3'-phosphate synthase | Glycerol-3-phosphate + CDP-1,2-dipalmitoylglycerol <=> CMP + H+ + 1,2-dipalmitoyl-phosphatidylglycerol-phosphate | EC 2.7.8.5
18. rxn36937 | phosphatidylglycerol phosphatase | H2O + 1,2-dipalmitoyl-phosphatidylglycerol-phosphate => Phosphate + 1,2-dihexadecanoyl-sn-glycero-3-phospho-(1'-sn-glycerol) | EC 3.1.3.27; dG'0 -2.9 +/- 0.3 kcal/mol (eQuilibrator)
19. rxn36938 | phosphatidylglycerol phosphatase | H2O + Phosphatidylglycerophosphate (dihexadec-9-enoyl, n-C16:1) => Phosphate + phosphatidylglycerol (dihexadec-9-enoyl, n-C16:1) | EC 3.1.3.27; dG'0 -2.9 +/- 0.3 kcal/mol (eQuilibrator)
20. rxn47312 | unnamed reaction | ATP + D-Alanine + ACP <=> PPi + AMP + D-Ala-DltC | EC 6.2.1.54
21. rxn42944 | unnamed reaction | L-1-PHOSPHATIDYL-GLYCEROL + D-Ala-DltC <=> ACP + 1-Phosphatidyl-2-O-D-Ala-Glycerol | EC 2.3.1.M31
22. rxn42675 | unnamed reaction | 1-Phosphatidyl-2-O-D-Ala-Glycerol + GlcNAc-Gro-P-n-Gro-P-Glc2-DAG <=> L-1-PHOSPHATIDYL-GLYCEROL + Type-I-LTA
23. rxn41477 | unnamed reaction | C55-P-GlcNAc + Gro-P-n-Gro-P-Glc2-DAG <=> H+ + di-trans,poly-cis-Undecaprenyl phosphate
24. rxn47336 | unnamed reaction | UDP-N-acetylglucosamine + di-trans,poly-cis-Undecaprenyl phosphate <=> UDP + C55-P-GlcNAc
25. rxn46287 | unnamed reaction | C55-P-GlcNAc [inside] <=> C55-P-GlcNAc [outside]

These steps belong to the MetaCyc pathway type I lipoteichoic acid biosynthesis (S. aureus).
Classes: Teichoic Acid Biosynthesis; Cell Wall Biosynthesis; Cell Structure Biosynthesis